Pathway figure: Dietary polyphenols can inhibit the NFKB pathway, which is activated in inflammatory conditions, thereby suppressing the generation of inflammatory cytokines and inhibiting STAT3
Paper: The Potential Role of Dietary Polyphenols in the Prevention and Treatment of Acute Leukemia. Fatemeh Fakhar, et al. Nutrients. 2024 Dec;16(23). PMC11643542, F3
Possible Homo sapiens genes, matched automatically to the figure's text: IL6, IL18, NFKB1, IL11, IL17A, STAT3

Caption: Dietary polyphenols can inhibit the NF-κB pathway, which is activated in inflammatory conditions, thereby suppressing the generation of inflammatory cytokines and inhibiting STAT3. The NF-κB pathway suppresses apoptosis; hence, the polyphenol method induces apoptosis in leukemic cells. NF-κB: nuclear factor kappa B
